Pathway: dTMP biosynthesis via salvage pathway
Organism: Shewanella sp. (strain MR-4)

Class: Pyrimidine metabolism

Sub-pathway: dTMP from thymine
Step 1 of 2: Thymidine phosphorylase, gene deoA (Shewmr4_1038), UniProt Q0HLE9, EC 2.4.2.4
  thymidine + phosphate = 2-deoxy-alpha-D-ribose 1-phosphate + thymine [RHEA:16037]
  Function: The enzymes which catalyze the reversible phosphorolysis of pyrimidine nucleosides are involved in the degradation of these compounds and in their utilization as carbon and energy sources, or in the rescue of pyrimidine bases for nucleotide synthesis.
  Evidence for the pathway: by sequence model
